xenoacremone A biosynthetic gene cluster (FunBGCs FBGC00168)

Organism: Xenoacremonium sp. BF-2018a
Core enzymes: PKS-NRPS

Genes, in cluster order
- xenA (QOJ72659.1; 425 aa, -): alpha/beta hydrolase XenA
- xenB (QOJ72660.1; 523 aa, +): transcription factor XenB
- xenC (QOJ72661.1; 123 aa, -): cyclic ether formation enzyme XenC
- xenD (QOJ72662.1; 162 aa, +): epoxidase XenD
- xenE (QOJ72663.1; 3999 aa, -): polyketide synthase-nonribosomal peptide synthetase XenE
- xenF (QOJ72664.1; 435 aa, -): hexane cyclase XenF
- xenG (QOJ72665.1; 370 aa, +): trans-acting enoylreductase XenG

References: PMID 34900544, doi:10.1016/j.apsb.2021.03.034